Organism: Homo sapiens

Regulation collected from pathway and interaction resources:
1. ESR1 (Estrogen receptor) represses transcription of [this gene product] [TransmiR; PMID 20180843, 25825815]
2. MYC (Myc proto-oncogene protein) activates (majority of sources) or inhibits [this gene product] [TransmiR; PMID 18066065, 23303785]
3. SP1 (Transcription factor Sp1) activates (majority of sources) or inhibits [this gene product] [TransmiR; PMID 24906624, 27840225]
4. TP53 (Cellular tumor antigen p53) induces transcription of [this gene product] [TransmiR; PMID 24449575, 27216701]
5. AKT1 (RAC-alpha serine/threonine-protein kinase) induces transcription of [this gene product] [TransmiR; PMID 20523723]
6. AKT2 (RAC-beta serine/threonine-protein kinase) induces transcription of [this gene product] [TransmiR; PMID 20523723]
7. AKT3 (RAC-gamma serine/threonine-protein kinase) induces transcription of [this gene product] [TransmiR; PMID 20523723]
8. FOSB (Protein FosB) induces transcription of [this gene product] [TransmiR; PMID 27889568]
9. MTA1 (Metastasis-associated protein MTA1) induces transcription of [this gene product] [TransmiR; PMID 28231399]
10. MYOD1 (Myoblast determination protein 1) induces transcription of [this gene product] [TransmiR; PMID 27569217]
11. PTEN (Phosphatidylinositol 3,4,5-trisphosphate 3-phosphatase and dual-specificity protein phosphatase PTEN) induces transcription of [this gene product] [TransmiR; PMID 20388916]
12. RELA (Transcription factor p65) induces transcription of [this gene product] [TransmiR; PMID 26437241]
13. SOX2 (Transcription factor SOX-2) induces transcription of [this gene product] [TransmiR; PMID 25156079]
14. SPI1 (Transcription factor PU.1) induces transcription of [this gene product] [TransmiR; PMID 27617961]
15. STAT3 (Signal transducer and activator of transcription 3) represses transcription of [this gene product] [TransmiR; PMID 26244872]
16. STAT5A (Signal transducer and activator of transcription 5A) represses transcription of [this gene product] [TransmiR; PMID 26244872]

Target: hsa-miR-22-5p
Identifier: MIMAT0004495